Organism: Trichodesmium erythraeum (strain IMS101)

Member: Cobyric acid synthase, gene cobQ (Tery_3957), UniProt Q10XP0
  Function: Catalyzes amidations at positions B, D, E, and G on adenosylcobyrinic A,C-diamide. NH(2) groups are provided by glutamine, and one molecule of ATP is hydrogenolyzed for each amidation.
  Evidence for the pathway: by sequence model

Pathway: adenosylcobalamin biosynthesis (cofactor biosynthesis) in Trichodesmium erythraeum (strain IMS101).
